Reaction: D-fructose + alpha-D-glucose 1-phosphate = phosphate
Not balanced or not checked.

The same reaction in each source database:
- ModelSEED: Phosphate = D-Fructose + Glucose-1-phosphate

Names: sucrose:phosphate alpha-D-glucosyltransferase; sucrose phosphorylase
EC numbers: 2.4.1.7 (sucrose phosphorylase)
Source identifiers: ModelSEED rxn07013
MetaNetX MNXR135454
